4-O-Methyl-D-glucopyranuronate ester
KEGG compound C22373

[Reactions]
- 4-O-Methyl-D-glucopyranuronate ester + H2O <=> 4-O-Methyl-D-glucuronic acid + Alcohol (R12748, EC 3.1.1.117)
